Reaction: 2-oxoglutarate + O2 + a (2R,3R)-dihydroflavonol = CO2 + succinate + a flavonol + H2O
Mass and charge balanced.
Compounds:
- 2-oxoglutarate (MNXM1368744; chebi:16810), C5H4O5, charge -2, SMILES O=C([O-])CCC(=O)C(=O)[O-]
- O2 (MNXM735438; chebi:15379), O2, charge 0, SMILES O=O
- a (2R,3R)-dihydroflavonol (MNXM742168; chebi:138188), C15H3O3*9, charge 0, SMILES [*]C1=C([*])C([*])=C([C@H]2OC3=C([*])C([*])=C([*])C([*])=C3C(=O)[C@@H]2O)C([*])=C1[*]
- CO2 (MNXM13; chebi:16526), CO2, charge 0, SMILES O=C=O
- succinate (MNXM25; chebi:30031), C4H4O4, charge -2, SMILES O=C([O-])CCC(=O)[O-]
- a flavonol (MNXM737529; chebi:28802), C15HO3*9, charge 0, SMILES [*]C1=C([*])C([*])=C(C2=C(O)C(=O)C3=C(O2)C([*])=C([*])C([*])=C3[*])C([*])=C1[*]
- H2O (WATER; mnx:WATER), H2O, charge 0, SMILES [H]O[H]

The same reaction in each source database:
- Rhea: a (2R,3R)-dihydroflavonol + 2-oxoglutarate + O2 = a flavonol + succinate + CO2 + H2O
- ModelSEED: O2 + 2-Oxoglutarate + 2R-3R-Dihydroflavonols = H2O + CO2 + Succinate + Flavonols

Names: flavonol synthase
EC numbers: 1.14.20.6 (flavonol synthase)
Source identifiers: Rhea 21088, ModelSEED rxn41176
MetaNetX MNXR166125
